The flavonoid pathway in Arabidopsis
Architectural phenotypes in the transparent testa mutants of Arabidopsis thaliana. Charles S. Buer, et al. J Exp Bot. 2009 Mar;60(3):751-763. PMC2652062, F1

The flavonoid pathway in Arabidopsis. Shown are the locations of the transparent testa mutations included in these experiments (in brackets). Mutations tt1, tt2, tt8, and ttg are in regulatory genes involved in several points of the pathway. The gene products affected by these regulatory mutations are TT2 which is a R2R3 repeat MYB transcription factor; TT8 which is a bHLH transcription factor; and TTG which encodes a WD40 repeat gene. These proteins operate as a complex to induce BANYLUS expression to form anthocyanins as downstream products of the pathway. TT1 is a WIP family zinc finger transcription factor and TTG2 is a WRKY type transcription factor that acts downstream of TTG1. The mutated genes and the affected products are: TT3 (DFR: dihydroflavonol reductase); TT4 (CHS: chalcone synthase), TT5 (CHI: chalcone isomerase), TT6 (F3H: flavonol 3-hydroxylase), TT7 (F3′H: flavonol 3′-hydroxylase), and TT10 an enzyme for biflavonol conversion and oxidizing procyanidins to proanthocyanidins in the seed testa. The figure is adapted from , (www.plantphysiol.org), Copyright American Society of Plant Biologists.
